Paraquat (part 7 of 8)
Rattus norvegicus, Comparative Toxicogenomics Database, MeSH D010269

- [Paraquat affects lipid catabolic process] which results in increased abundance of Malondialdehyde, in Liver (PMID 24523768, 32064027)
- [Paraquat affects lipid catabolic process] which results in increased abundance of Malondialdehyde, in Hippocampus, Neurons, Cells, Cultured (PMID 32738378)
- [Paraquat affects lipid catabolic process] which results in increased abundance of Thiobarbituric Acid Reactive Substances, in Hippocampus (PMID 34048864)
- Paraquat promotes the reaction [Zinc Sulfate results in increased lipid catabolic process], in Neutrophils (PMID 25724285)
- Paraquat results in increased lipid catabolic process, in Neutrophils (PMID 25724285)
- Paraquat results in increased lipid catabolic process, in Lung (PMID 20600150, 24812154, 25338942)
- Paraquat results in increased lipid catabolic process, in Brain (PMID 22289031)
- Paraquat results in increased lipid catabolic process, in Hippocampus, Neurons, Cells, Cultured (PMID 31715309)
- [Paraquat results in increased lipid catabolic process] which results in increased abundance of Malondialdehyde, in Hippocampus, Neurons, Cells, Cultured (PMID 31715309)
- pirfenidone inhibits the reaction [[Paraquat affects lipid catabolic process] which results in increased abundance of Lipid Peroxides], in Lung (PMID 28696894)
- pirfenidone inhibits the reaction [Paraquat results in increased lipid catabolic process], in Lung (PMID 28921394)
- [Prednisolone co-treated with pirfenidone] inhibits the reaction [Paraquat results in increased lipid catabolic process], in Lung (PMID 28921394)
- Quercetin inhibits the reaction [Paraquat results in increased lipid catabolic process], in Lung (PMID 20600150)
- [sodium bisulfide results in increased abundance of Hydrogen Sulfide] inhibits the reaction [[Paraquat affects lipid catabolic process] which results in increased abundance of Malondialdehyde], in Liver (PMID 32064027)
- Thioctic Acid affects the reaction [[Paraquat affects lipid catabolic process] which affects the abundance of Malondialdehyde], in Lung (PMID 25215149)
- Zinc Sulfate promotes the reaction [Paraquat results in increased lipid catabolic process], in Neutrophils (PMID 25724285)
- Febuxostat inhibits the reaction [Paraquat results in increased lipid oxidation], in Lung (PMID 30726711)
- Febuxostat inhibits the reaction [[Paraquat results in increased lipid oxidation] which results in increased abundance of Malondialdehyde], in Lung (PMID 30726711)
- Genistein inhibits the reaction [Paraquat results in increased lipid oxidation], in Liver (PMID 34214573)
- Genistein inhibits the reaction [[Paraquat results in increased lipid oxidation] which results in increased abundance of Malondialdehyde], in Liver (PMID 34214573)
- Methylene Blue inhibits the reaction [Paraquat results in increased lipid oxidation], in Liver (PMID 25943564)
- Methylene Blue inhibits the reaction [[Paraquat results in increased lipid oxidation] which results in increased abundance of Malondialdehyde], in Liver (PMID 25943564)
- naringenin inhibits the reaction [[Paraquat results in increased lipid oxidation] which results in increased abundance of Thiobarbituric Acid Reactive Substances], in Corpus Striatum (PMID 34655599)
- Paraquat results in increased lipid oxidation, in Lung (PMID 30726711, 30967525)
- Paraquat results in increased lipid oxidation, in Liver (PMID 25943564, 34214573)
- Paraquat results in increased lipid oxidation, in Corpus Striatum (PMID 34655599)
- Paraquat results in increased lipid oxidation, in Serum (PMID 24818613)
- Paraquat results in increased lipid oxidation, in Testis (PMID 39179512)
- [Paraquat results in increased lipid oxidation] which results in increased abundance of Malondialdehyde, in Lung (PMID 30726711, 30967525)
- [Paraquat results in increased lipid oxidation] which results in increased abundance of Malondialdehyde, in Liver (PMID 25943564, 34214573)
- [Paraquat results in increased lipid oxidation] which results in increased abundance of Malondialdehyde, in Serum (PMID 24818613)
- [Paraquat results in increased lipid oxidation] which results in increased abundance of Malondialdehyde, in Testis (PMID 39179512)
- [Paraquat results in increased lipid oxidation] which results in increased abundance of Thiobarbituric Acid Reactive Substances, in Corpus Striatum (PMID 34655599)
- naringenin inhibits the reaction [Paraquat affects locomotion involved in locomotory behavior] (PMID 34655599)
- Paraquat affects locomotion involved in locomotory behavior (PMID 34655599)
- Paraquat promotes the reaction [Zinc results in decreased locomotion involved in locomotory behavior] (PMID 32060784)
- Paraquat results in decreased locomotion involved in locomotory behavior (PMID 32060784)
- Zinc promotes the reaction [Paraquat results in decreased locomotion involved in locomotory behavior] (PMID 32060784)
- alpha-Linolenic Acid promotes the reaction [Paraquat results in increased membrane lipid catabolic process], in Hepatocytes, Cells, Cultured (PMID 7616398)
- alpha-Tocopherol inhibits the reaction [alpha-Linolenic Acid promotes the reaction [Paraquat results in increased membrane lipid catabolic process]], in Hepatocytes, Cells, Cultured (PMID 7616398)
- alpha-Tocopherol inhibits the reaction [Paraquat results in increased membrane lipid catabolic process], in Hepatocytes, Cells, Cultured (PMID 7616398)
- Arachidonic Acid promotes the reaction [Paraquat results in increased membrane lipid catabolic process], in Hepatocytes, Cells, Cultured (PMID 7616398)
- Ascorbic Acid promotes the reaction [alpha-Linolenic Acid promotes the reaction [Paraquat results in increased membrane lipid catabolic process]], in Hepatocytes, Cells, Cultured (PMID 7616398)
- Deferoxamine inhibits the reaction [alpha-Linolenic Acid promotes the reaction [Paraquat results in increased membrane lipid catabolic process]], in Hepatocytes, Cells, Cultured (PMID 7616398)
- Deferoxamine inhibits the reaction [[Paraquat co-treated with Carmustine] results in increased membrane lipid catabolic process], in Hepatocytes, Cells, Cultured (PMID 3487318)
- Deferoxamine inhibits the reaction [Paraquat results in increased membrane lipid catabolic process], in Hepatocytes, Cells, Cultured (PMID 7616398)
- Docosahexaenoic Acids promotes the reaction [Paraquat results in increased membrane lipid catabolic process], in Hepatocytes, Cells, Cultured (PMID 7616398)
- Eicosapentaenoic Acid promotes the reaction [Paraquat results in increased membrane lipid catabolic process], in Hepatocytes, Cells, Cultured (PMID 7616398)
- Linoleic Acid promotes the reaction [Paraquat results in increased membrane lipid catabolic process], in Hepatocytes, Cells, Cultured (PMID 7616398)
- N,N'-diphenyl-4-phenylenediamine inhibits the reaction [alpha-Linolenic Acid promotes the reaction [Paraquat results in increased membrane lipid catabolic process]], in Hepatocytes, Cells, Cultured (PMID 7616398)
- N,N'-diphenyl-4-phenylenediamine inhibits the reaction [[Paraquat co-treated with Carmustine] results in increased membrane lipid catabolic process], in Hepatocytes, Cells, Cultured (PMID 3487318)
- N,N'-diphenyl-4-phenylenediamine inhibits the reaction [Paraquat results in increased membrane lipid catabolic process], in Hepatocytes, Cells, Cultured (PMID 7616398)
- [Paraquat co-treated with Carmustine] results in increased membrane lipid catabolic process, in Hepatocytes, Cells, Cultured (PMID 3487318)
- Paraquat results in increased membrane lipid catabolic process, in Hepatocytes, Cells, Cultured (PMID 7616398)
- [Paraquat co-treated with Maneb] affects memory (PMID 33368748)
- Taurine inhibits the reaction [[Paraquat co-treated with Maneb] affects memory] (PMID 33368748)
- Paraquat affects microglial cell activation, in Brain, Cells, Cultured (PMID 24521700)
- Paraquat promotes the reaction [Zinc results in increased microglial cell activation], in Neostriatum (PMID 32060784)
- Paraquat promotes the reaction [[Zinc results in increased microglial cell activation] which results in increased expression of AIF1 protein], in Neostriatum (PMID 32060784)
- Paraquat results in increased microglial cell activation, in Neostriatum (PMID 32060784)
- [Paraquat results in increased microglial cell activation] which results in increased expression of AIF1 protein, in Neostriatum (PMID 32060784)
- Zinc promotes the reaction [Paraquat results in increased microglial cell activation], in Neostriatum (PMID 32060784)
- Zinc promotes the reaction [[Paraquat results in increased microglial cell activation] which results in increased expression of AIF1 protein], in Neostriatum (PMID 32060784)
- Aspirin inhibits the reaction [Paraquat results in increased mitochondrial depolarization], in Lung, Mitochondria (PMID 31348582)
- Paraquat results in increased mitochondrial depolarization, in Lung, Mitochondria (PMID 31348582)
- Paraquat results in increased mitochondrial DNA replication, in Lung (PMID 27993944)
- Paraquat results in decreased mitochondrial genome maintenance, in Mesencephalon, Neurons, Cells, Cultured (PMID 28460087)
- [Paraquat co-treated with Maneb] results in decreased mitochondrion organization, in Hippocampus, Neurons, Mitochondria (PMID 33368748)
- Taurine inhibits the reaction [[Paraquat co-treated with Maneb] results in decreased mitochondrion organization], in Hippocampus, Neurons, Mitochondria (PMID 33368748)
- Paraquat results in increased necrotic cell death, in Kidney (PMID 24523768)
- Paraquat results in increased negative regulation of cell growth, in Leydig Cells (PMID 31128353)
- Paraquat results in increased negative regulation of glutathione peroxidase activity, in Lung (PMID 30967525)
- Gallic Acid inhibits the reaction [Paraquat results in increased negative regulation of L-ascorbic acid biosynthetic process], in Kidney (PMID 32734364)
- Paraquat results in increased negative regulation of L-ascorbic acid biosynthetic process, in Kidney (PMID 32734364)
- Paraquat results in increased negative regulation of mitochondrial ATP synthesis coupled electron transport, in Mesencephalon, Neurons, Cells, Cultured (PMID 28460087)
- MFN2 protein inhibits the reaction [Paraquat results in increased negative regulation of mitochondrial membrane potential], in Cerebral Cortex, Neurons, Cells, Cultured (PMID 28215578)
- Paraquat results in increased negative regulation of mitochondrial membrane potential, in Cerebral Cortex, Neurons, Cells, Cultured (PMID 28215578)
- Paraquat results in increased negative regulation of mitotic cell cycle, in PC12 Cells (PMID 26887261)
- 2-chloro-5-nitrobenzanilide inhibits the reaction [Rosiglitazone inhibits the reaction [Paraquat results in increased negative regulation of respiratory gaseous exchange]], in Lung (PMID 30797787)
- Paraquat results in increased negative regulation of respiratory gaseous exchange, in Lung (PMID 30797787)
- Rosiglitazone inhibits the reaction [Paraquat results in increased negative regulation of respiratory gaseous exchange], in Lung (PMID 30797787)
- Anthocyanins inhibits the reaction [Paraquat results in increased negative regulation of superoxide dismutase activity], in Alveolar Epithelial Cells, Cell Line (PMID 30403199)
- Febuxostat inhibits the reaction [Paraquat results in increased negative regulation of superoxide dismutase activity], in Lung (PMID 30726711)
- Paraquat results in increased negative regulation of superoxide dismutase activity, in Lung (PMID 30726711, 30967525)
- Paraquat results in increased negative regulation of superoxide dismutase activity, in Alveolar Epithelial Cells, Cell Line (PMID 30403199)
- Paraquat results in increased negative regulation of testosterone secretion, in Leydig Cells, Cells, Cultured (PMID 31128353)
- Paraquat results in increased negative regulation of testosterone secretion, in Serum (PMID 31128353)
- [Paraquat co-treated with Maneb] results in increased neuron death, in Hippocampus, Neurons (PMID 33368748)
- Taurine inhibits the reaction [[Paraquat co-treated with Maneb] results in increased neuron death], in Hippocampus, Neurons (PMID 33368748)
- Atorvastatin inhibits the reaction [Paraquat results in increased nitric oxide biosynthetic process], in Pulmonary Alveoli, Macrophages, Cells, Cultured (PMID 27883937)
- Paraquat results in increased nitric oxide biosynthetic process, in Pulmonary Alveoli, Macrophages, Cells, Cultured (PMID 27883937)
- Paraquat results in increased nitric oxide biosynthetic process, in Lung (PMID 20600150)
- Quercetin inhibits the reaction [Paraquat results in increased nitric oxide biosynthetic process], in Lung (PMID 20600150)
- Paraquat affects nitric oxide metabolic process, in Kidney (PMID 24523768)
- Paraquat affects nitric oxide metabolic process, in Liver (PMID 24523768)
- Paraquat affects nitric oxide metabolic process, in Lung (PMID 24523768)
- [Paraquat affects nitric oxide metabolic process] which results in increased abundance of Nitric Oxide, in Lung (PMID 24523768)
- [Paraquat affects nitric oxide metabolic process] which results in increased abundance of Nitric Oxide, in Kidney (PMID 24523768)
- [Paraquat affects nitric oxide metabolic process] which results in increased abundance of Nitric Oxide, in Liver (PMID 24523768)
- Acetylcysteine inhibits the reaction [Paraquat results in increased positive regulation of apoptotic process], in Cells (PMID 25947082)
- Anthocyanins inhibits the reaction [Paraquat results in increased positive regulation of apoptotic process], in Alveolar Epithelial Cells, Cell Line (PMID 30403199)
- BAK1 protein promotes the reaction [Paraquat results in increased positive regulation of apoptotic process], in PC12 Cells (PMID 25947082)
- BAX protein promotes the reaction [Paraquat results in increased positive regulation of apoptotic process], in PC12 Cells (PMID 25947082)
- calpeptin inhibits the reaction [Paraquat results in increased positive regulation of apoptotic process], in PC12 Cells (PMID 25947082)
- Cyclosporine inhibits the reaction [Paraquat results in increased positive regulation of apoptotic process], in PC12 Cells (PMID 25947082)
- Dibucaine inhibits the reaction [Paraquat results in increased positive regulation of apoptotic process], in PC12 Cells (PMID 25947082)
- diphenyleneiodonium inhibits the reaction [Paraquat results in increased positive regulation of apoptotic process], in PC12 Cells (PMID 25947082)
- Edaravone inhibits the reaction [Paraquat results in increased positive regulation of apoptotic process], in Cells (PMID 25947082)
- HDAC6 protein promotes the reaction [Thalidomide inhibits the reaction [Paraquat results in increased positive regulation of apoptotic process]], in Lung, Alveolar Epithelial Cells, Cell Line (PMID 33015978)
- MIR141 promotes the reaction [Thalidomide inhibits the reaction [Paraquat results in increased positive regulation of apoptotic process]], in Lung, Alveolar Epithelial Cells, Cell Line (PMID 33015978)
- Paraquat results in increased positive regulation of apoptotic process, in PC12 Cells (PMID 25947082)
- Paraquat results in increased positive regulation of apoptotic process, in Alveolar Epithelial Cells, Cell Line (PMID 30403199)
- Paraquat results in increased positive regulation of apoptotic process, in Leydig Cells, Cells, Cultured (PMID 31128353)
- Paraquat results in increased positive regulation of apoptotic process, in Lung, Alveolar Epithelial Cells, Cell Line (PMID 33015978)
- Thalidomide inhibits the reaction [Paraquat results in increased positive regulation of apoptotic process], in Lung, Alveolar Epithelial Cells, Cell Line (PMID 33015978)
- U 74389F inhibits the reaction [Paraquat results in increased positive regulation of apoptotic process], in Cells (PMID 25947082)
- Methylene Blue inhibits the reaction [Paraquat results in decreased positive regulation of ATP biosynthetic process], in Liver (PMID 25943564)
- Paraquat results in decreased positive regulation of ATP biosynthetic process, in Liver (PMID 25943564)
- Amitrole promotes the reaction [Paraquat results in increased positive regulation of cell death], in PC12 Cells (PMID 26598004)
- Buthionine Sulfoximine promotes the reaction [Paraquat results in increased positive regulation of cell death], in PC12 Cells (PMID 26598004)
- Cyclosporine inhibits the reaction [Paraquat results in increased positive regulation of cell death], in Mesencephalon, Neurons, Cells, Cultured (PMID 25947082)
- Dibucaine inhibits the reaction [Paraquat results in increased positive regulation of cell death], in Mesencephalon, Neurons, Cells, Cultured (PMID 25947082)
- NFE2L2 mRNA inhibits the reaction [Paraquat results in increased positive regulation of cell death], in PC12 Cells (PMID 26598004)
- [Paraquat results in increased abundance of Reactive Oxygen Species] which results in increased positive regulation of cell death, in Astrocytes, Cells, Cultured (PMID 24376630)
- Paraquat results in increased positive regulation of cell death, in PC12 Cells (PMID 26598004)
- Paraquat results in increased positive regulation of cell death, in Mesencephalon, Neurons, Cells, Cultured (PMID 25947082)
- allyl sulfide inhibits the reaction [Paraquat results in increased positive regulation of cellular extravasation], in Lung (PMID 25891457)
- Dexamethasone inhibits the reaction [Paraquat results in increased positive regulation of cellular extravasation], in Lung (PMID 25891457)
- Paraquat results in increased positive regulation of cellular extravasation, in Lung, Leukocytes (PMID 25815693, 28936961)
- 2-chloro-5-nitrobenzanilide inhibits the reaction [Rosiglitazone inhibits the reaction [Paraquat results in increased positive regulation of collagen biosynthetic process]], in Lung (PMID 30797787)
- 2-chloro-5-nitrobenzanilide inhibits the reaction [Rosiglitazone inhibits the reaction [[Paraquat results in increased positive regulation of collagen biosynthetic process] which results in increased abundance of Hydroxyproline]], in Lung (PMID 30797787)
- Anthocyanins inhibits the reaction [Paraquat results in increased positive regulation of collagen biosynthetic process], in Alveolar Epithelial Cells, Cell Line (PMID 30403199)
- Febuxostat inhibits the reaction [Paraquat results in increased positive regulation of collagen biosynthetic process], in Lung (PMID 30726711)
- Febuxostat inhibits the reaction [[Paraquat results in increased positive regulation of collagen biosynthetic process] which results in increased abundance of Hydroxyproline], in Lung (PMID 30726711)
- Paraquat results in increased positive regulation of collagen biosynthetic process, in Lung (PMID 30726711, 30797787)
- Paraquat results in increased positive regulation of collagen biosynthetic process, in Alveolar Epithelial Cells, Cell Line (PMID 30403199)
- [Paraquat results in increased positive regulation of collagen biosynthetic process] which results in increased abundance of Hydroxyproline, in Lung (PMID 30726711, 30797787)
- Rosiglitazone inhibits the reaction [Paraquat results in increased positive regulation of collagen biosynthetic process], in Lung (PMID 30797787)
- Rosiglitazone inhibits the reaction [[Paraquat results in increased positive regulation of collagen biosynthetic process] which results in increased abundance of Hydroxyproline], in Lung (PMID 30797787)
- Febuxostat inhibits the reaction [Paraquat results in increased positive regulation of cytolysis], in Tissues (PMID 30726711)
- Paraquat results in increased positive regulation of cytolysis, in Tissues (PMID 30726711)
- [Paraquat results in increased activity of JUN protein] which results in increased positive regulation of DNA-binding transcription factor activity, in Lung (PMID 28474156)
- pyrazolanthrone inhibits the reaction [[Paraquat results in increased activity of JUN protein] which results in increased positive regulation of DNA-binding transcription factor activity], in Lung (PMID 28474156)
- Anthocyanins inhibits the reaction [Paraquat results in increased positive regulation of epithelial to mesenchymal transition], in Alveolar Epithelial Cells, Cell Line (PMID 30403199)
- NFE2L2 protein promotes the reaction [Sirolimus inhibits the reaction [Paraquat results in increased positive regulation of epithelial to mesenchymal transition]], in Lung (PMID 28624451)
- Paraquat results in increased positive regulation of epithelial to mesenchymal transition, in Lung (PMID 28624451)
- Paraquat results in increased positive regulation of epithelial to mesenchymal transition, in Alveolar Epithelial Cells, Cell Line (PMID 30403199)
- Sirolimus inhibits the reaction [Paraquat results in increased positive regulation of epithelial to mesenchymal transition], in Lung (PMID 28624451)
- sulforaphane inhibits the reaction [Paraquat results in increased positive regulation of epithelial to mesenchymal transition], in Lung (PMID 28624451)
- Paraquat results in increased positive regulation of fibroblast proliferation, in Lung, Fibroblasts (PMID 25815693)
- Paraquat results in increased positive regulation of glutathione peroxidase activity, in Nervous System, Cells, Cultured (PMID 28467894)
- Paraquat results in increased positive regulation of hippocampal neuron apoptotic process, in Neurons (PMID 36394833)
- CAT protein inhibits the reaction [Paraquat results in increased positive regulation of hydrogen peroxide biosynthetic process], in Cells, Mitochondria (PMID 25947082)
- Cyclosporine inhibits the reaction [Paraquat results in increased positive regulation of hydrogen peroxide biosynthetic process], in Cells, Mitochondria (PMID 25947082)
- Dibucaine inhibits the reaction [Paraquat results in increased positive regulation of hydrogen peroxide biosynthetic process], in Cells, Mitochondria (PMID 25947082)
- diphenyleneiodonium inhibits the reaction [Paraquat results in increased positive regulation of hydrogen peroxide biosynthetic process], in Cells, Mitochondria (PMID 25947082)
- Paraquat results in increased positive regulation of hydrogen peroxide biosynthetic process, in Cells, Mitochondria (PMID 25947082)
- MIR141 promotes the reaction [Thalidomide inhibits the reaction [Paraquat results in increased positive regulation of inflammatory response]], in Lung (PMID 33015978)
- Paraquat results in increased positive regulation of inflammatory response, in Lung (PMID 33015978)
- Thalidomide inhibits the reaction [Paraquat results in increased positive regulation of inflammatory response], in Lung (PMID 33015978)
- Gallic Acid inhibits the reaction [Paraquat results in increased positive regulation of lipid catabolic process], in Blood, Serum, Kidney (PMID 32734364)
- HDAC6 protein inhibits the reaction [Thalidomide inhibits the reaction [Paraquat results in increased positive regulation of lipid catabolic process]], in Lung (PMID 33015978)
- MIR141 promotes the reaction [Thalidomide inhibits the reaction [Paraquat results in increased positive regulation of lipid catabolic process]], in Lung (PMID 33015978)
- Paraquat results in increased positive regulation of lipid catabolic process, in Blood (PMID 35707280)
- Paraquat results in increased positive regulation of lipid catabolic process, in Lung (PMID 33015978)
- Paraquat results in increased positive regulation of lipid catabolic process, in Blood, Serum, Kidney (PMID 32734364)
- Thalidomide inhibits the reaction [Paraquat results in increased positive regulation of lipid catabolic process], in Lung (PMID 33015978)
- MFN2 protein inhibits the reaction [Paraquat results in increased positive regulation of mitochondrial fission], in Cerebral Cortex, Neurons, Cells, Cultured (PMID 28215578)
- Paraquat results in increased positive regulation of mitochondrial fission, in Cerebral Cortex, Neurons, Cells, Cultured (PMID 28215578)
- Cyclosporine inhibits the reaction [Paraquat results in increased positive regulation of mitochondrial membrane permeability], in Cells (PMID 25947082)
- Dibucaine inhibits the reaction [Paraquat results in increased positive regulation of mitochondrial membrane permeability], in Cells (PMID 25947082)
- diphenyleneiodonium inhibits the reaction [Paraquat results in increased positive regulation of mitochondrial membrane permeability], in Cells (PMID 25947082)
- Methylene Blue inhibits the reaction [Paraquat results in increased positive regulation of mitochondrial membrane permeability], in Liver (PMID 25943564)
- Paraquat results in increased positive regulation of mitochondrial membrane permeability, in Cells (PMID 25947082)
- Paraquat results in increased positive regulation of mitochondrial membrane permeability, in Liver (PMID 25943564)
- U 74389F inhibits the reaction [Paraquat results in increased positive regulation of mitochondrial membrane permeability], in Cells (PMID 25947082)
- Cyclosporine inhibits the reaction [Paraquat results in decreased positive regulation of mitochondrial membrane potential], in Cells (PMID 25947082)
- Dibucaine inhibits the reaction [Paraquat results in decreased positive regulation of mitochondrial membrane potential], in Cells (PMID 25947082)
- Paraquat results in decreased positive regulation of mitochondrial membrane potential, in Cells (PMID 25947082)
- ginkgolide C inhibits the reaction [Paraquat results in increased positive regulation of neutrophil extravasation], in Lung (PMID 35707280)
- Paraquat results in increased positive regulation of neutrophil extravasation, in Lung (PMID 35707280)
- Paraquat results in increased positive regulation of neutrophil extravasation, in Lung, Neutrophils (PMID 30967525)
- [Paraquat results in increased activity of RELA protein] which results in increased positive regulation of NF-kappaB transcription factor activity, in Lung (PMID 28474156)
- allyl sulfide inhibits the reaction [Paraquat results in increased positive regulation of nitric oxide biosynthetic process], in Lung, Macrophages, Alveolar (PMID 34218561)
- Dexamethasone inhibits the reaction [Paraquat results in increased positive regulation of nitric oxide biosynthetic process], in Lung, Macrophages, Alveolar (PMID 34218561)
- Paraquat results in increased positive regulation of nitric oxide biosynthetic process, in Lung, Macrophages, Alveolar (PMID 34218561)
- Febuxostat inhibits the reaction [Paraquat results in increased positive regulation of oxidoreductase activity], in Lung (PMID 30726711)
- Febuxostat inhibits the reaction [[Paraquat results in increased positive regulation of oxidoreductase activity] which results in decreased activity of XDH protein], in Lung (PMID 30726711)
- Paraquat results in increased positive regulation of oxidoreductase activity, in Lung (PMID 30726711)
- [Paraquat results in increased positive regulation of oxidoreductase activity] which results in increased activity of XDH protein, in Lung (PMID 30726711)
